Choline transporters and utilization
Choline in immunity: a key regulator of immune cell activation and function. Catarina Maia, et al. Front Immunol. 2025;16(NA). PMC12353711, F2

Choline transporters and utilization. Choline is transported into the cells via high- (CHTS), intermediate- (CTLs), and low-affinity (OCTs) linked to distinct metabolic fates. Left panel: CTLs mediate the uptake of choline for PC production through the Kennedy pathway. Choline is phosphorylated by Choline kinase (ChoK) to form phosphocholine, then converted into CDP-choline by the CTP:phosphocholine cytidylyltransferase (CCT). CDP-choline is converted into PC, the main phospholipid in cellular membranes, by the choline/ethanolamine phosphotransferase (CEPT). CTLs also localize to the mitochondrial membrane where, along with SLC25A48, they mediate choline import into the mitochondria for the generation of betaine, a precursor of methionine and dimethylglycine (DMG), s-adenosylmethionine (SAM), s-adenosylhomocysteine (SAH), and homocysteine (Hcys), all key methylation intermediates for DNA and protein methylation. Middle panel: High-affinity CHTS supports choline uptake for acetylcholine (ACh) synthesis through the choline acetyltransferase (CHAT), a reaction that can be reversed by acetylcholine esterase (AChE), releasing choline and acetate. Acetylcholine acts on both nicotinic and muscarinic receptors to mediate cholinergic signaling. Right panel: Low-affinity organic cation transporters contribute to choline uptake for both ACh and PC synthesis. However, their role in mitochondrial choline utilization and methionine synthesis remains unknown. PPi, inorganic pyrophosphate; DAG, Diacylglycerol; AC, adenylyl cyclase; IP3, inositol 1,4,5-triphosphate. Created in BioRender. Sanchez Lopez, E. (2025). https://BioRender.com/ahp7xe9

Candidate Homo sapiens genes, from OCR of the figure and alias matching: SLC25A48, CHDH, ACHE, CHAT, HEY
